# Acyloxyacyl hydrolase (gene AOAH, UniProt P28039, HMDBP00537, locus 7p14-p12); also called Acyloxyacyl hydrolase large subunit, Acyloxyacyl hydrolase small subunit

Organism: Homo sapiens
Type: enzyme
EC: 3.1.1.77
Location: Secreted
General function: Involved in hydrolase activity
Specific function: Removes the secondary (acyloxyacyl-linked) fatty acyl chains from the lipid A region of bacterial lipopolysaccharides
Domains: Lipase_GDSL (PF00657), SapB_2 (PF03489)

## Associated metabolites
Water

## Gene Ontology
Function: catalytic activity; hydrolase activity, acting on ester bonds; hydrolase activity
Process: lipid metabolic process; primary metabolic process; metabolic process

## References
PMID 15489334, PMID 12690205, PMID 1883828